A KEGG reference pathway (all organisms)

Interactions and regulation:
* clfB binds KRT1 and FGG.
* MBL binds MASP1/MASP2.
* MASP1/MASP2 activates C4.
* CFD binds the complex of C3 + CFB.
* sak activates PLG.
* PLG inhibits IGH and C3.
* C3 activates C5 and C3AR1.
* C5 activates C5AR1.
* IGH activates the complex of C1S + C1R + C1QA/C1QB/C1QG and FCGR1A group (FCGR1A, FCGR2A, FCGR2B, FCGR2C, FCGR3).
* The complex of C1S + C1R + C1QA/C1QB/C1QG activates C4.
* scn inhibits the complex of C3 + CFB and the complex of C4 + C2.
* The complex of C4 + C2 activates C3.
* fib inhibits C3.
* spa inhibits IGH.
* sbi inhibits CFH and IGH.
* CFH inhibits the complex of C3 + CFB.
* clfA inhibits FGG.
* clfA activates CFI.
* CFI inhibits C3.
* ssl7 inhibits C5 and IGH.
* IGH activates FCAR.
* chp inhibits C5AR1 and FPR1.
* FMLP is linked to FPRL and FPR1 (relation type not given).
* flr inhibits FPRL.
* The complex of vraF + vraG inhibits DEFB1/DEFB4/DEFB103, DEFA and CAMP.
* ssl5_11 inhibits SELPLG.
* eap inhibits ICAM1.
* ICAM1 binds the complex of ITGB2 + ITGAL/ITGAM.
* sak inhibits DEFA.
* aur inhibits CAMP.
* SELP binds SELPLG.
* se binds TRBV and MHC2.
* tst binds TRBV and MHC2.
* eta binds TRBV and MHC2.
* eta inhibits DSG1.
* Lipoteichoic acid is linked to PTAFR (relation type not given).
* PTAFR indirectly activates IL10.
* spa binds IGH.

Orthologs on the map:
* plasminogen (PLG, K01315) [EC 3.4.21.7]: human PLG
* complement component 1, r subcomponent (C1R, K01330) [EC 3.4.21.41]: human C1R
* complement component 1, s subcomponent (C1S, K01331) [EC 3.4.21.42]: human C1S
* complement component 2 (C2, K01332) [EC 3.4.21.43]: human C2
* complement factor I (CFI, K01333) [EC 3.4.21.45]: human CFI
* complement factor D (CFD, K01334) [EC 3.4.21.46]: human CFD
* complement factor B (CFB, K01335) [EC 3.4.21.47]: human CFB
* aureolysin (aur, K01401) [EC 3.4.24.29]
* D-alanine--poly(phosphoribitol) ligase subunit 1 (dltA, K03367) [EC 6.1.1.13]
* membrane protein involved in D-alanine export (dltB, K03739)
* D-alanine transfer protein (dltD, K03740)
* fibrinogen gamma chain (FGG, K03905): human FGG
* complement C1q subcomponent subunit A (C1QA, K03986): human C1QA
* complement C1q subcomponent subunit B (C1QB, K03987): human C1QB
* complement C1q subcomponent subunit C (C1QG, K03988): human C1QC
* complement component 4 (C4, K03989): human C4B_2, C4A_2, C4A, C4B
* complement component 3 (C3, K03990): human C3
* mannose-binding lectin (MBL, K03991): human MBL2
* mannan-binding lectin serine protease 1 (MASP1, K03992) [EC 3.4.21.-]: human MASP1
* mannan-binding lectin serine protease 2 (MASP2, K03993) [EC 3.4.21.104]: human MASP2
* complement component 5 (C5, K03994): human C5
* complement factor H (CFH, HF1, K04004): human CFH
* C3a anaphylatoxin chemotactic receptor (C3AR1, K04009): human C3AR1
* C5a anaphylatoxin chemotactic receptor 1 (C5AR1, CD88, K04010): human C5AR1
* formyl peptide receptor 1 (FPR1, K04172): human FPR1
* formyl peptide receptor-like (FPRL, K04173): human FPR2, FPR3
* platelet-activating factor receptor (PTAFR, K04279): human PTAFR
* defensin, alpha (DEFA, K05230): human DEFA1, DEFA3, DEFA4, DEFA5, DEFA6, DEFA1B
* interleukin 10 (IL10, CSIF, K05443): human IL10
* integrin alpha L (ITGAL, CD11a, K05718): human ITGAL
* integrin alpha M (ITGAM, CD11b, K06461): human ITGAM
* low affinity immunoglobulin gamma Fc receptor III (FCGR3, CD16, K06463): human FCGR3B, FCGR3A
* integrin beta 2 (ITGB2, CD18, K06464): human ITGB2
* low affinity immunoglobulin gamma Fc receptor II-a (FCGR2A, CD32, K06472): human FCGR2A
* intercellular adhesion molecule 1 (ICAM1, CD54, K06490): human ICAM1
* selectin, platelet (SELP, CD62P, K06496): human SELP
* high affinity immunoglobulin gamma Fc receptor I (FCGR1A, CD64, K06498): human FCGR1A
* CD89 antigen (FCAR, CD89, K06513): human FCAR
* selectin P ligand (SELPLG, CD162, K06544): human SELPLG
* MHC class II antigen (MHC2, K06752): human 100507709, 100507714, 100509457, 101060835, HLA-DMA, HLA-DMB, HLA-DOA, HLA-DOB, HLA-DPA1, HLA-DPB1, HLA-DQA1, HLA-DQA2, HLA-DQB1, HLA-DQB2, HLA-DRA, HLA-DRB1, HLA-DRB3, HLA-DRB4, HLA-DRB5
* immunoglobulin heavy chain (IGH, K06856): human IGH
* desmoglein 1 (DSG1, K07596): human DSG1
* type I keratin, acidic (KRT1, K07604): human 100653049, KRT40, KRT25, KRT28, KRT24, KRT23, KRT27, KRT26, KRT9, KRT10, KRT12, KRT13, KRT14, KRT15, KRT16, KRT17, KRT18, KRT19, KRT31, KRT32, KRT33A, KRT33B, KRT34, KRT35, KRT39, KRT20, KRT38, KRT37, KRT36
* T cell receptor alpha chain V region (TRAV, K10784)
* T-cell receptor beta chain V region (TRBV, K10785)
* leukocidin/hemolysin toxin family protein (hlg, luk, K11038)
* staphylococcal enterotoxin (se, K11040)
* exfoliative toxin A/B (eta, K11041)
* toxic shock syndrome toxin-1 (tst, K11043)
* low affinity immunoglobulin gamma Fc receptor II-b (FCGR2B, CD32, K12560): human FCGR2B
* cathelicidin antimicrobial peptide (CAMP, LL37, K13916): human CAMP
* D-alanine--poly(phosphoribitol) ligase subunit 2 (dltC, K14188) [EC 6.1.1.13]
* clumping factor B (clfB, K14192)
* iron-regulated surface determinant protein A (isdA, K14193)
* serine-aspartate repeat-containing protein C/D/E (sdrC_D_E, K14194)
* surface protein G (sasG, K14195)
* immunoglobulin G-binding protein A (spa, K14196)
* immunoglobulin G-binding protein Sbi (sbi, K14197)
* staphylokinase (sak, K14198)
* staphylococcal complement inhibitor (scn, scin, K14199)
* fibrinogen-binding protein (fib, efb, K14200)
* clumping factor A (clfA, K14201)
* chemotaxis inhibitory protein (chp, chips, K14202)
* FPRL1 inhibitory protein (flr, flipr, K14203)
* protein Map (eap, map, K14204)
* phosphatidylglycerol lysyltransferase (mprF, fmtC, K14205) [EC 2.3.2.3]
* low affinity immunoglobulin gamma Fc receptor II-c (FCGR2C, CD32, K16824): human FCGR2C
* cationic antimicrobial peptide transport system ATP-binding protein (vraF, K19079)
* cationic antimicrobial peptide transport system permease protein (vraG, K19080)
* beta-defensin 4 (DEFB4, K21100): human DEFB4B, 124906748, DEFB4A
* beta-defensin 1 (DEFB1, K23125): human DEFB1
* beta-defensin 103 (DEFB103, K23126): human 124906744, DEFB103A, DEFB103B
* superantigen-like protein 7 (ssl7, set1, K23586)
* superantigen-like protein 5/11 (ssl5_11, K23587)

Compounds:
* FMLP (C11596)
* Lipoteichoic acid (C20898)

This pathway is Staphylococcus aureus infection.
KEGG reference pathway map05150
Class: Human Diseases > Infectious disease: bacterial

Staphylococcus aureus can cause multiple forms of infections ranging from superficial skin infections to food poisoning and life-threatening infections. The organism has several ways to divert the effectiveness of the immune system: secreting immune modulating proteins that inhibit complement activation and neutrophil chemotaxis or lysis, modulating the sensitivity to cationic antimicrobial peptides (such as defensin) by increasing the positive net charge of its cytoplasmic membrane, and expression of superantigens that prevent development of a normal immune response or cause an emetic response when ingested.

Diseases:
* Methicillin-resistant Staphylococcal aureus (MRSA) infection (H00330)
* Vancomycin-resistant Staphylococcal aureus (VRSA) infection (H00331)
* Methicillin-sensitive Staphylococcus aureus (MSSA) infection (H01409)

Related pathways:
* Complement and coagulation cascades (map04610)
* T cell receptor signaling pathway (map04660)
* B cell receptor signaling pathway (map04662)

References:
* Foster TJ. Colonization and infection of the human host by staphylococci: adhesion, survival and immune evasion. Vet Dermatol 20:456-70 (2009) doi:10.1111/j.1365-3164.2009.00825.x
* Foster TJ. Immune evasion by staphylococci. Nat Rev Microbiol 3:948-58 (2005) doi:10.1038/nrmicro1289
* Laarman A et al. Complement inhibition by gram-positive pathogens: molecular mechanisms and therapeutic implications. J Mol Med 88:115-20 (2010) doi:10.1007/s00109-009-0572-y
* Rooijakkers SH et al. Staphylococcal innate immune evasion. Trends Microbiol 13:596-601 (2005) doi:10.1016/j.tim.2005.10.002
* Iwatsuki K et al. Staphylococcal cutaneous infections: invasion, evasion and aggression. J Dermatol Sci 42:203-14 (2006) doi:10.1016/j.jdermsci.2006.03.011
* Torres BA et al. Superantigens: the good, the bad, and the ugly. Exp Biol Med (Maywood) 226:164-76 (2001) doi:10.1177/153537020122600303
* Atkins KL et al. S. aureus IgG-binding proteins SpA and Sbi: host specificity and mechanisms of immune complex formation. Mol Immunol 45:1600-11 (2008) doi:10.1016/j.molimm.2007.10.021
* Silverman GJ and Goodyear CS. Confounding B-cell defences: lessons from a staphylococcal superantigen. Nat Rev Immunol 6:465-75 (2006) doi:10.1038/nri1853
* Goodyear CS and Silverman GJ. Staphylococcal toxin induced preferential and prolonged in vivo deletion of innate-like B lymphocytes. Proc Natl Acad Sci U S A 101:11392-7 (2004) doi:10.1073/pnas.0404382101
* Haupt K et al. The Staphylococcus aureus protein Sbi acts as a complement inhibitor and forms a tripartite complex with host complement Factor H and C3b. PLoS Pathog 4:e1000250 (2008) doi:10.1371/journal.ppat.1000250
* Bokarewa MI et al. Staphylococcus aureus: Staphylokinase. Int J Biochem Cell Biol 38:504-9 (2006) doi:10.1016/j.biocel.2005.07.005
* Rooijakkers SH et al. Immune evasion by a staphylococcal complement inhibitor that acts on C3 convertases. Nat Immunol 6:920-7 (2005) doi:10.1038/ni1235
* Rooijakkers SH et al. Structural and functional implications of the alternative complement pathway C3 convertase stabilized by a staphylococcal inhibitor. Nat Immunol 10:721-7 (2009) doi:10.1038/ni.1756
* Jongerius I et al. Staphylococcal complement evasion by various convertase-blocking molecules. J Exp Med 204:2461-71 (2007) doi:10.1084/jem.20070818
* Hair PS et al. Staphylococcus aureus clumping factor A binds to complement regulator factor I and increases factor I cleavage of C3b. J Infect Dis 198:125-33 (2008) doi:10.1086/588825
* Higgins J et al. Clumping factor A of Staphylococcus aureus inhibits phagocytosis by human polymorphonuclear leucocytes. FEMS Microbiol Lett 258:290-6 (2006) doi:10.1111/j.1574-6968.2006.00229.x
* Laursen NS et al. Structural basis for inhibition of complement C5 by the SSL7 protein from Staphylococcus aureus. Proc Natl Acad Sci U S A 107:3681-6 (2010) doi:10.1073/pnas.0910565107
* Ramsland PA et al. Structural basis for evasion of IgA immunity by Staphylococcus aureus revealed in the complex of SSL7 with Fc of human IgA1. Proc Natl Acad Sci U S A 104:15051-6 (2007) doi:10.1073/pnas.0706028104
* de Haas CJ et al. Chemotaxis inhibitory protein of Staphylococcus aureus, a bacterial antiinflammatory agent. J Exp Med 199:687-95 (2004) doi:10.1084/jem.20031636
* Prat C et al. A new staphylococcal anti-inflammatory protein that antagonizes the formyl peptide receptor-like 1. J Immunol 177:8017-26 (2006) doi:10.4049/jimmunol.177.11.8017
* Bestebroer J et al. Staphylococcal superantigen-like 5 binds PSGL-1 and inhibits P-selectin-mediated neutrophil rolling. Blood 109:2936-43 (2007) doi:10.1182/blood-2006-06-015461
* Chung MC et al. The crystal structure of staphylococcal superantigen-like protein 11 in complex with sialyl Lewis X reveals the mechanism for cell binding and immune inhibition. Mol Microbiol 66:1342-55 (2007) doi:10.1111/j.1365-2958.2007.05989.x
* Chavakis T et al. Staphylococcus aureus extracellular adherence protein serves as anti-inflammatory factor by inhibiting the recruitment of host leukocytes. Nat Med 8:687-93 (2002) doi:10.1038/nm728
* Li M et al. Gram-positive three-component antimicrobial peptide-sensing system. Proc Natl Acad Sci U S A 104:9469-74 (2007) doi:10.1073/pnas.0702159104
* Sieprawska-Lupa M et al. Degradation of human antimicrobial peptide LL-37 by Staphylococcus aureus-derived proteinases. Antimicrob Agents Chemother 48:4673-9 (2004) doi:10.1128/AAC.48.12.4673-4679.2004
* Fraser JD and Proft T. The bacterial superantigen and superantigen-like proteins. Immunol Rev 225:226-43 (2008) doi:10.1111/j.1600-065X.2008.00681.x
* Yamaguchi T et al. Identification of the Staphylococcus aureus etd pathogenicity island which encodes a novel exfoliative toxin, ETD, and EDIN-B. Infect Immun 70:5835-45 (2002) doi:10.1128/IAI.70.10.5835-5845.2002
* Pazgier M et al. Human beta-defensins. Cell Mol Life Sci 63:1294-313 (2006) doi:10.1007/s00018-005-5540-2
* Zhang Q et al. Staphylococcal lipoteichoic acid inhibits delayed-type hypersensitivity reactions via the platelet-activating factor receptor. J Clin Invest 115:2855-61 (2005) doi:10.1172/JCI25429
* Lehrer RI. Primate defensins. Nat Rev Microbiol 2:727-38 (2004) doi:10.1038/nrmicro976
* PubMed ids linked to this entry: 11361034, 12091905, 12228315, 14993252, 15273292, 15372083, 15561843, 16086019, 16111912, 16184199, 16242332, 16322743, 16640587, 16679003, 16710608, 16724100, 17114475, 17132726, 17517597, 17848512, 17893203, 18045383, 18061675, 18544012, 18837785, 19112495, 19503103, 20062962, 20133685, 20178484
